# C1c-C1d:*-C6a:C1a+C6a+R-C1a+C6a+R
KEGG reaction class RC01290 (atom-type changes at the reaction centre, the different atoms and the matched atoms)

## Substrate-product pairs
  2-Aryl-2-methylmalonate / 2-Arylpropionate

## Reactions
  2-Aryl-2-methylmalonate <=> 2-Arylpropionate + CO2 (R05173)
